Category: vesicle
Organism: Homo sapiens
Source: Ramilowski location, location

Members (13):
APH1A, APP, CALCR, CEACAM1, CLSTN1, DLL1, DYNLT4, GBA1, ITCH, MAPK10, MIB1, TNK2, TRPV4